fucokinase
Rhea reaction RHEA:13241

Enzyme classification: EC 2.7.1.52, fucokinase
Equation: beta-L-fucose + ATP = beta-L-fucose 1-phosphate + ADP + H(+)
Participants:
- beta-L-fucose [β-L-fucose]: CHEBI:42589; formula C6H12O5, charge 0; SMILES C[C@@H]1O[C@H](O)[C@@H](O)[C@H](O)[C@@H]1O
- ATP [ATP(4−)]: CHEBI:30616; formula C10H12N5O13P3, charge -4; SMILES Nc1ncnc2c1ncn2[C@@H]1O[C@H](COP(=O)([O-])OP(=O)([O-])OP(=O)([O-])[O-])[C@@H](O)[C@H]1O
- beta-L-fucose 1-phosphate [β-L-fucose 1-phosphate(2−)]: CHEBI:57268; formula C6H11O8P, charge -2; SMILES C[C@@H]1O[C@H](OP(=O)([O-])[O-])[C@@H](O)[C@H](O)[C@@H]1O
- ADP [ADP(3−)]: CHEBI:456216; formula C10H12N5O10P2, charge -3; SMILES Nc1ncnc2c1ncn2[C@@H]1O[C@H](COP(=O)([O-])OP(=O)([O-])[O-])[C@@H](O)[C@H]1O
- H(+) [hydron]: CHEBI:15378; formula H, charge 1; SMILES [H+]
Reaction SMILES (left to right): C[C@@H]1O[C@H](O)[C@@H](O)[C@H](O)[C@@H]1O.NC1=NC=NC2=C1N=CN2[C@@H]1O[C@H](COP(=O)([O-])OP(=O)([O-])OP(=O)([O-])[O-])[C@@H](O)[C@H]1O>>C[C@@H]1O[C@H](OP(=O)([O-])[O-])[C@@H](O)[C@H](O)[C@@H]1O.NC1=NC=NC2=C1N=CN2[C@@H]1O[C@H](COP(=O)([O-])OP(=O)([O-])[O-])[C@@H](O)[C@H]1O.[H+]
Status: approved, chemically balanced.
Gene Ontology function: GO:0050201 fucokinase activity
Cross-references: MetaCyc FUCOKINASE-RXN; Reactome R-HSA-6787540.4; KEGG R03161

Enzymes curated in Swiss-Prot (4 proteins, 4 organisms):
- Arabidopsis thaliana (Mouse-ear cress): FKGP, Bifunctional fucokinase/GDP-fucose pyrophosphorylase (Q9LNJ9; experimental; PMID:18199744)
- Bacteroides fragilis: fkp, L-fucokinase/L-fucose-1-P guanylyltransferase (Q58T34; physiological direction left-to-right; experimental; PMID:30242642)
- Homo sapiens (Human): FCSK, L-fucose kinase (Q8N0W3; experimental; PMID:30503518)
- Mus musculus (Mouse): Fcsk, L-fucose kinase (Q7TMC8; experimental; PMID:14686921)

Literature: PMID:9488699, PMID:2986701, PMID:18199744
